Assembly of the 'signalling complexes'

Organism: Drosophila melanogaster
Source: Reactome R-DME-209338

Spatzle (SPZ) dimer binding leads to Toll (TL) receptor homodimerisation and activation.
PMID: 14556242

Part of: N-HH ligand bound to PTC receptor complex

Steps in order:

Step 1. COS binds to SMO
COS:CI:FU [cytosol] + SMO(32-1036) [plasma membrane] -> SMO:COS:CI:FU [plasma membrane]
SMO:COS:FU:CI complexes are present prior to Hedgehog signalling owing to direct binding of Smoothened (SMO) to both Coastal2 (COS) and the Ser/Thr kinase Fused (FU).
Where:
  COS:CI:FU = complex of FU, COS, CI
  SMO:COS:CI:FU = complex of SMO(32-1036), COS:CI:FU
PMID: 17182028, 14636583, 14597665, 14614827, 14523402
Followed by: step 2

Step 2. N-HH binds to PTC receptor complex
N-HH:DLP + IHOG/BOI dimer + PTC -> N-HH:DLP:IHOG/BOI dimer:PTC
Takes place in: plasma membrane
N-HH bound to Dally-like protein (DLP) is presented to Patched (PTC) receptor and Induced Hedgehog/Brother of Induced Hedgehog (IHOG/BOI) co-receptor to form a ternary complex at the plasma membrane. N-HH binds directly to PTC. Binding is enhanced by the putative co-receptor, IHOG/BOI, which is a type I transmembrane protein that can bind N-HH directly in the presence of Heparin. Signal transduction is also enhanced by DLP, implying that heparan sulphate proteoglycan (HSPG)-associated N-HH may be the most potent form of Hedgehog. Binding of N-HH to PTC leads to PTC internalisation and lysosomal degradation, resulting in a reduction of extracellular N-HH levels and a relief of repression of Smoothened (SMO) by PTC, which depends on the opposing actions of free PTC and N-HH bound PTC.
Where:
  N-HH:DLP = complex of N-HH, DLP
  IHOG/BOI dimer = any of IHOG dimer, BOI dimer
  IHOG dimer = complex of 2 IHOG
  BOI dimer = complex of 2 BOI
  N-HH:DLP:IHOG/BOI dimer:PTC = complex of IHOG/BOI dimer, N-HH, DLP, PTC
PMID: 15875013, 17077139, 8898207, 16630821, 12663920, 8906794, 16041759, 8906787, 15300262, 15563523
Follows, from another pathway: N-HH binds to the transmembrane HSPG proteins (in Formation and transport of the N-HH ligand)
Leads on, in another pathway, to: Phosphorylation of SMO; Phosphorylation of SMO by PKA-C1 (in Phosphorylation of SMO)

Members (9): boi, ci, cos, dlp, fu, hh, ihog, ptc, smo